Ischemic Preconditioning And Myocardial Infarction: An Update and Perspective
Ischemic Preconditioning And Myocardial Infarction: An Update and Perspective. Eric R. Gross, et al. Drug Discov Today Dis Mech. ;4(3):165-174. PMC2515553, Figure 1

Upon initiation of the IPC stimulus, endogenous triggers such as adenosine, opioids, and bradykinin are released. These endogenous agents bind to membrane receptors and when released in large enough quantities they achieve a threshold to activate intracellular signaling. Additional receptors, such as tyrosine kinase receptors (TKRs), may also be involved.Receptor activation results in receptor internalization via caveolin and βARK. This leads to the activation of multiple cellular pathways, including arachidonic acid metabolites (AA), ion channels, such as sKATP and connexin 43 (Cx43), JAK/STAT, MAPK, tyrosine kinases such as Src and Lck, Bcl-2 family members such as Bcl-2 and Bax, and the PI3k pathway. The PI3k pathway is known to regulate PKCε, MDM2/p53, Akt, GSK3β, eNOS and the MPTP. Activation of these components leads to modulation of mitochondrial components such as Cx43, MPTP, mKATP and the electron transport chain (ETC), which modulate production of reactive oxygen species (ROS). Those components which are activated by IPC are represented by circles while the agents inactivated by IPC are in rectangles.

Automatic matches of the figure's words to Homo sapiens gene names (unchecked): CAV1, CAV3, PTEN, TES, JAK1, LOX, LCK, MDM2, SRC, STAT3, STAT1, STAT5A, GSK3B
